iECDH1ME8569_1439: Purine metabolism
Organism: Escherichia coli DH1
1 reaction and 1 gene.
The model file names no subsystems; reactions are grouped by the subsystem or pathway that their identifiers have in BiGG, VMH, KEGG or MetaCyc, so a group may be only a fragment of its pathway.

- ATP + DAMP <-> ADP + DADP in the cytosol. Deoxyadenylate kinase (EC 2.7.4.11, 2.7.4.13, 2.7.4.3), encoded by EcDH1_3136. Rhea 23100, 23103; KEGG R01547; MetaNetX MNXR96117.